Organism: Mus musculus

Receptors in cell-cell communication lists:
- Cftr (Cystic fibrosis transmembrane conductance regulator): listed by Baccin 2020, Cain 2020, CellTalkDB, LIANA mouse consensus, OmniPath ligrecextra, Skelly 2018; ecm ligand; curators' verdict: not expressed; PMID 9843494, 10982807, 29924966
- Egfr (Epidermal growth factor receptor): listed by Cain 2020, CellTalkDB, LIANA mouse consensus, OmniPath ligrecextra, Skelly 2018; PMID 22952420, 24658140, 18199556, 20029029, 24189400, 16024644, 12006493, 12471035, 23956138, 25402006, 31980649, 35512704, 16849543
- Fgfr3 (Fibroblast growth factor receptor 3): listed by Cain 2020, CellTalkDB, Skelly 2018; PMID 21487019
- Erbb2 (Receptor tyrosine-protein kinase erbB-2): listed by LIANA mouse consensus, OmniPath ligrecextra; PMID 24658140, 16144943, 20558745, 11071886, 24189400, 25036637, 17239458, 18655187, 12006493, 20159553, 22939624, 23995768, 21503962, 26804907, 22315411, 32196115, 15632176
- Itgb3 (Integrin beta-3): listed by LIANA mouse consensus, OmniPath ligrecextra; PMID 32196115
- Lrp1 (Prolow-density lipoprotein receptor-related protein 1): listed by CellTalkDB, ConnectomeDB2025; PMID 30061663, 11290339, 31273033
- A0A0J9YUX1: listed by OmniPath ligrecextra; PMID 21487019
- A0A0R4J0I9: listed by OmniPath ligrecextra; PMID 11290339

Ligand: Hsp90aa1
Protein name: Heat shock protein HSP 90-alpha